Reaction: 2 L-arginine = Arginyl-Arginine + H2O
Mass and charge balanced.

The same reaction in each source database:
- BiGG: 2 L-Arginine = H2O H2O + Arginyl-Arginine
- VMH: Water + L-argininyl-L-arginine => 2 L-arginine

Names: Metabolism (Formation/Degradation) of ArgArg

Source identifiers: BiGG ARGARGr, VMH ARGARGr
MetaNetX MNXR154714
